2,4,5,2',4',5'-hexachlorobiphenyl (part 2 of 20)
Mus musculus, Comparative Toxicogenomics Database, MeSH C014024

- [Tetrachlorodibenzodioxin co-treated with 2,4,5,2',4',5'-hexachlorobiphenyl co-treated with Diethylhexyl Phthalate co-treated with bisphenol A] results in decreased expression of ALDH1B1 mRNA (PMID 28433925)
- [Tetrachlorodibenzodioxin co-treated with 2,4,5,2',4',5'-hexachlorobiphenyl co-treated with Diethylhexyl Phthalate co-treated with bisphenol A] results in increased expression of ALDH3A2 mRNA (PMID 28433925)
- [2,4,5,2',4',5'-hexachlorobiphenyl co-treated with Diethylnitrosamine] results in increased expression of ALDOB protein (PMID 23457121)
- [2,4,4'-trichlorobiphenyl co-treated with 2,5,2',5'-tetrachlorobiphenyl co-treated with 2,4,5,2',5'-pentachlorobiphenyl co-treated with 2,2',3',4,4',5-hexachlorobiphenyl co-treated with 2,4,5,2',4',5'-hexachlorobiphenyl co-treated with PCB 180] results in increased expression of ALG13 mRNA (PMID 25510870)
- [2,4,4'-trichlorobiphenyl co-treated with 2,5,2',5'-tetrachlorobiphenyl co-treated with 2,4,5,2',5'-pentachlorobiphenyl co-treated with 2,2',3',4,4',5-hexachlorobiphenyl co-treated with 2,4,5,2',4',5'-hexachlorobiphenyl co-treated with PCB 180] results in decreased expression of ALS2 mRNA (PMID 25510870)
- [2,4,4'-trichlorobiphenyl co-treated with 2,5,2',5'-tetrachlorobiphenyl co-treated with 2,4,5,2',5'-pentachlorobiphenyl co-treated with 2,2',3',4,4',5-hexachlorobiphenyl co-treated with 2,4,5,2',4',5'-hexachlorobiphenyl co-treated with PCB 180] results in decreased expression of AMER3 mRNA (PMID 25510870)
- [2,4,4'-trichlorobiphenyl co-treated with 2,5,2',5'-tetrachlorobiphenyl co-treated with 2,4,5,2',5'-pentachlorobiphenyl co-treated with 2,2',3',4,4',5-hexachlorobiphenyl co-treated with 2,4,5,2',4',5'-hexachlorobiphenyl co-treated with PCB 180] results in decreased expression of AMH mRNA (PMID 25510870)
- [2,4,4'-trichlorobiphenyl co-treated with 2,5,2',5'-tetrachlorobiphenyl co-treated with 2,4,5,2',5'-pentachlorobiphenyl co-treated with 2,2',3',4,4',5-hexachlorobiphenyl co-treated with 2,4,5,2',4',5'-hexachlorobiphenyl co-treated with PCB 180] results in decreased expression of ANGPTL3 mRNA (PMID 25510870)
- [Dietary Sucrose co-treated with Dietary Fats co-treated with bisphenol A co-treated with Diethylhexyl Phthalate co-treated with Tetrachlorodibenzodioxin co-treated with 2,4,5,2',4',5'-hexachlorobiphenyl] results in increased expression of ANGPTL4 mRNA (PMID 30722647)
- [Tetrachlorodibenzodioxin co-treated with 2,4,5,2',4',5'-hexachlorobiphenyl co-treated with Diethylhexyl Phthalate co-treated with bisphenol A] results in increased expression of ANGPTL4 mRNA (PMID 28433925)
- [2,4,4'-trichlorobiphenyl co-treated with 2,5,2',5'-tetrachlorobiphenyl co-treated with 2,4,5,2',5'-pentachlorobiphenyl co-treated with 2,2',3',4,4',5-hexachlorobiphenyl co-treated with 2,4,5,2',4',5'-hexachlorobiphenyl co-treated with PCB 180] results in decreased expression of ANK1 mRNA (PMID 25510870)
- [2,4,4'-trichlorobiphenyl co-treated with 2,5,2',5'-tetrachlorobiphenyl co-treated with 2,4,5,2',5'-pentachlorobiphenyl co-treated with 2,2',3',4,4',5-hexachlorobiphenyl co-treated with 2,4,5,2',4',5'-hexachlorobiphenyl co-treated with PCB 180] results in increased expression of ANKLE1 mRNA (PMID 25510870)
- [2,4,4'-trichlorobiphenyl co-treated with 2,5,2',5'-tetrachlorobiphenyl co-treated with 2,4,5,2',5'-pentachlorobiphenyl co-treated with 2,2',3',4,4',5-hexachlorobiphenyl co-treated with 2,4,5,2',4',5'-hexachlorobiphenyl co-treated with PCB 180] results in decreased expression of ANKRD12 mRNA (PMID 25510870)
- [2,4,4'-trichlorobiphenyl co-treated with 2,5,2',5'-tetrachlorobiphenyl co-treated with 2,4,5,2',5'-pentachlorobiphenyl co-treated with 2,2',3',4,4',5-hexachlorobiphenyl co-treated with 2,4,5,2',4',5'-hexachlorobiphenyl co-treated with PCB 180] results in decreased expression of ANKRD22 mRNA (PMID 25510870)
- [2,4,4'-trichlorobiphenyl co-treated with 2,5,2',5'-tetrachlorobiphenyl co-treated with 2,4,5,2',5'-pentachlorobiphenyl co-treated with 2,2',3',4,4',5-hexachlorobiphenyl co-treated with 2,4,5,2',4',5'-hexachlorobiphenyl co-treated with PCB 180] results in decreased expression of ANKRD34A mRNA (PMID 25510870)
- [2,4,4'-trichlorobiphenyl co-treated with 2,5,2',5'-tetrachlorobiphenyl co-treated with 2,4,5,2',5'-pentachlorobiphenyl co-treated with 2,2',3',4,4',5-hexachlorobiphenyl co-treated with 2,4,5,2',4',5'-hexachlorobiphenyl co-treated with PCB 180] results in decreased expression of ANKRD40 mRNA (PMID 25510870)
- [2,4,4'-trichlorobiphenyl co-treated with 2,5,2',5'-tetrachlorobiphenyl co-treated with 2,4,5,2',5'-pentachlorobiphenyl co-treated with 2,2',3',4,4',5-hexachlorobiphenyl co-treated with 2,4,5,2',4',5'-hexachlorobiphenyl co-treated with PCB 180] results in decreased expression of ANKS1B mRNA (PMID 25510870)
- [2,4,4'-trichlorobiphenyl co-treated with 2,5,2',5'-tetrachlorobiphenyl co-treated with 2,4,5,2',5'-pentachlorobiphenyl co-treated with 2,2',3',4,4',5-hexachlorobiphenyl co-treated with 2,4,5,2',4',5'-hexachlorobiphenyl co-treated with PCB 180] results in decreased expression of ANO10 mRNA (PMID 25510870)
- [2,4,4'-trichlorobiphenyl co-treated with 2,5,2',5'-tetrachlorobiphenyl co-treated with 2,4,5,2',5'-pentachlorobiphenyl co-treated with 2,2',3',4,4',5-hexachlorobiphenyl co-treated with 2,4,5,2',4',5'-hexachlorobiphenyl co-treated with PCB 180] results in decreased expression of ANO3 mRNA (PMID 25510870)
- [2,4,4'-trichlorobiphenyl co-treated with 2,5,2',5'-tetrachlorobiphenyl co-treated with 2,4,5,2',5'-pentachlorobiphenyl co-treated with 2,2',3',4,4',5-hexachlorobiphenyl co-treated with 2,4,5,2',4',5'-hexachlorobiphenyl co-treated with PCB 180] results in increased expression of ANTXR2 mRNA (PMID 25510870)
- 2,4,5,2',4',5'-hexachlorobiphenyl promotes the reaction [Tetrachlorodibenzodioxin results in increased expression of AOX1 mRNA] (PMID 21851831)
- Tetrachlorodibenzodioxin promotes the reaction [2,4,5,2',4',5'-hexachlorobiphenyl results in increased expression of AOX1 mRNA] (PMID 21851831)
- [Tetrachlorodibenzodioxin co-treated with 2,4,5,2',4',5'-hexachlorobiphenyl co-treated with Diethylhexyl Phthalate co-treated with bisphenol A] results in decreased expression of AOX3 mRNA (PMID 28433925)
- [2,4,4'-trichlorobiphenyl co-treated with 2,5,2',5'-tetrachlorobiphenyl co-treated with 2,4,5,2',5'-pentachlorobiphenyl co-treated with 2,2',3',4,4',5-hexachlorobiphenyl co-treated with 2,4,5,2',4',5'-hexachlorobiphenyl co-treated with PCB 180] results in increased expression of AP4E1 mRNA (PMID 25510870)
- 2,4,5,2',4',5'-hexachlorobiphenyl affects the reaction [NR1I2 protein affects the expression of APEX2 mRNA] (PMID 32352317)
- [Tetrachlorodibenzodioxin co-treated with 2,4,5,2',4',5'-hexachlorobiphenyl co-treated with Diethylhexyl Phthalate co-treated with bisphenol A] results in increased expression of APOA4 mRNA (PMID 28433925)
- [Dietary Sucrose co-treated with Dietary Fats co-treated with bisphenol A co-treated with Diethylhexyl Phthalate co-treated with Tetrachlorodibenzodioxin co-treated with 2,4,5,2',4',5'-hexachlorobiphenyl] results in decreased expression of APOA5 mRNA (PMID 30722647)
- [bisphenol A co-treated with Diethylhexyl Phthalate co-treated with Tetrachlorodibenzodioxin co-treated with 2,4,5,2',4',5'-hexachlorobiphenyl] results in decreased expression of APOC3 mRNA (PMID 30722647)
- [Dietary Fats co-treated with Dietary Sucrose] inhibits the reaction [[bisphenol A co-treated with Diethylhexyl Phthalate co-treated with Tetrachlorodibenzodioxin co-treated with 2,4,5,2',4',5'-hexachlorobiphenyl] results in decreased expression of APOC3 mRNA] (PMID 30722647)
- [Dietary Sucrose co-treated with Dietary Fats co-treated with bisphenol A co-treated with Diethylhexyl Phthalate co-treated with Tetrachlorodibenzodioxin co-treated with 2,4,5,2',4',5'-hexachlorobiphenyl] results in increased expression of APOC3 mRNA (PMID 30722647)
- [2,4,4'-trichlorobiphenyl co-treated with 2,5,2',5'-tetrachlorobiphenyl co-treated with 2,4,5,2',5'-pentachlorobiphenyl co-treated with 2,2',3',4,4',5-hexachlorobiphenyl co-treated with 2,4,5,2',4',5'-hexachlorobiphenyl co-treated with PCB 180] results in decreased expression of APOD mRNA (PMID 25510870)
- [Tetrachlorodibenzodioxin co-treated with 2,4,5,2',4',5'-hexachlorobiphenyl co-treated with Diethylhexyl Phthalate co-treated with bisphenol A] results in increased expression of APOL7A mRNA (PMID 28433925)
- 2,4,5,2',4',5'-hexachlorobiphenyl affects the reaction [NR1I2 protein affects the expression of APOL7C mRNA] (PMID 32352317)
- [2,4,4'-trichlorobiphenyl co-treated with 2,5,2',5'-tetrachlorobiphenyl co-treated with 2,4,5,2',5'-pentachlorobiphenyl co-treated with 2,2',3',4,4',5-hexachlorobiphenyl co-treated with 2,4,5,2',4',5'-hexachlorobiphenyl co-treated with PCB 180] results in decreased expression of APOL8 mRNA (PMID 25510870)
- [Tetrachlorodibenzodioxin co-treated with 2,4,5,2',4',5'-hexachlorobiphenyl co-treated with Diethylhexyl Phthalate co-treated with bisphenol A] results in decreased expression of APOM mRNA (PMID 28433925)
- [2,4,4'-trichlorobiphenyl co-treated with 2,5,2',5'-tetrachlorobiphenyl co-treated with 2,4,5,2',5'-pentachlorobiphenyl co-treated with 2,2',3',4,4',5-hexachlorobiphenyl co-treated with 2,4,5,2',4',5'-hexachlorobiphenyl co-treated with PCB 180 co-treated with APP protein modified form] results in decreased expression of DLG4 protein (PMID 26480858)
- [2,4,4'-trichlorobiphenyl co-treated with 2,5,2',5'-tetrachlorobiphenyl co-treated with 2,4,5,2',5'-pentachlorobiphenyl co-treated with 2,2',3',4,4',5-hexachlorobiphenyl co-treated with 2,4,5,2',4',5'-hexachlorobiphenyl co-treated with PCB 180 co-treated with APP protein modified form] results in decreased expression of SYP protein (PMID 26480858)
- [2,4,4'-trichlorobiphenyl co-treated with 2,5,2',5'-tetrachlorobiphenyl co-treated with 2,4,5,2',5'-pentachlorobiphenyl co-treated with 2,2',3',4,4',5-hexachlorobiphenyl co-treated with 2,4,5,2',4',5'-hexachlorobiphenyl co-treated with PCB 180] results in decreased expression of AQP1 mRNA (PMID 25510870)
- [bisphenol A co-treated with Diethylhexyl Phthalate co-treated with Tetrachlorodibenzodioxin co-treated with 2,4,5,2',4',5'-hexachlorobiphenyl] affects the expression of AR mRNA (PMID 30722647)
- [Dietary Fats co-treated with Dietary Sucrose] affects the reaction [[bisphenol A co-treated with Diethylhexyl Phthalate co-treated with Tetrachlorodibenzodioxin co-treated with 2,4,5,2',4',5'-hexachlorobiphenyl] affects the expression of AR mRNA] (PMID 30722647)
- [2,4,4'-trichlorobiphenyl co-treated with 2,5,2',5'-tetrachlorobiphenyl co-treated with 2,4,5,2',5'-pentachlorobiphenyl co-treated with 2,2',3',4,4',5-hexachlorobiphenyl co-treated with 2,4,5,2',4',5'-hexachlorobiphenyl co-treated with PCB 180] results in increased expression of ARFGAP1 mRNA (PMID 25510870)
- [2,4,4'-trichlorobiphenyl co-treated with 2,5,2',5'-tetrachlorobiphenyl co-treated with 2,4,5,2',5'-pentachlorobiphenyl co-treated with 2,2',3',4,4',5-hexachlorobiphenyl co-treated with 2,4,5,2',4',5'-hexachlorobiphenyl co-treated with PCB 180] results in increased expression of ARHGAP11A mRNA (PMID 25510870)
- [2,4,4'-trichlorobiphenyl co-treated with 2,5,2',5'-tetrachlorobiphenyl co-treated with 2,4,5,2',5'-pentachlorobiphenyl co-treated with 2,2',3',4,4',5-hexachlorobiphenyl co-treated with 2,4,5,2',4',5'-hexachlorobiphenyl co-treated with PCB 180] results in decreased expression of ARHGAP26 mRNA (PMID 25510870)
- [2,4,4'-trichlorobiphenyl co-treated with 2,5,2',5'-tetrachlorobiphenyl co-treated with 2,4,5,2',5'-pentachlorobiphenyl co-treated with 2,2',3',4,4',5-hexachlorobiphenyl co-treated with 2,4,5,2',4',5'-hexachlorobiphenyl co-treated with PCB 180] results in increased expression of ARHGEF15 mRNA (PMID 25510870)
- [2,4,4'-trichlorobiphenyl co-treated with 2,5,2',5'-tetrachlorobiphenyl co-treated with 2,4,5,2',5'-pentachlorobiphenyl co-treated with 2,2',3',4,4',5-hexachlorobiphenyl co-treated with 2,4,5,2',4',5'-hexachlorobiphenyl co-treated with PCB 180] results in decreased expression of ARHGEF33 mRNA (PMID 25510870)
- [2,4,4'-trichlorobiphenyl co-treated with 2,5,2',5'-tetrachlorobiphenyl co-treated with 2,4,5,2',5'-pentachlorobiphenyl co-treated with 2,2',3',4,4',5-hexachlorobiphenyl co-treated with 2,4,5,2',4',5'-hexachlorobiphenyl co-treated with PCB 180] results in decreased expression of ARHGEF37 mRNA (PMID 25510870)
- [2,4,4'-trichlorobiphenyl co-treated with 2,5,2',5'-tetrachlorobiphenyl co-treated with 2,4,5,2',5'-pentachlorobiphenyl co-treated with 2,2',3',4,4',5-hexachlorobiphenyl co-treated with 2,4,5,2',4',5'-hexachlorobiphenyl co-treated with PCB 180] results in decreased expression of ARHGEF38 mRNA (PMID 25510870)
- [2,4,4'-trichlorobiphenyl co-treated with 2,5,2',5'-tetrachlorobiphenyl co-treated with 2,4,5,2',5'-pentachlorobiphenyl co-treated with 2,2',3',4,4',5-hexachlorobiphenyl co-treated with 2,4,5,2',4',5'-hexachlorobiphenyl co-treated with PCB 180] results in increased expression of ARHGEF39 mRNA (PMID 25510870)
- [2,4,4'-trichlorobiphenyl co-treated with 2,5,2',5'-tetrachlorobiphenyl co-treated with 2,4,5,2',5'-pentachlorobiphenyl co-treated with 2,2',3',4,4',5-hexachlorobiphenyl co-treated with 2,4,5,2',4',5'-hexachlorobiphenyl co-treated with PCB 180] results in increased expression of ARHGEF7 mRNA (PMID 25510870)
- [2,4,4'-trichlorobiphenyl co-treated with 2,5,2',5'-tetrachlorobiphenyl co-treated with 2,4,5,2',5'-pentachlorobiphenyl co-treated with 2,2',3',4,4',5-hexachlorobiphenyl co-treated with 2,4,5,2',4',5'-hexachlorobiphenyl co-treated with PCB 180] results in increased expression of ARID1A mRNA (PMID 25510870)
- [2,4,4'-trichlorobiphenyl co-treated with 2,5,2',5'-tetrachlorobiphenyl co-treated with 2,4,5,2',5'-pentachlorobiphenyl co-treated with 2,2',3',4,4',5-hexachlorobiphenyl co-treated with 2,4,5,2',4',5'-hexachlorobiphenyl co-treated with PCB 180] results in increased expression of ARK2C mRNA (PMID 25510870)
- [2,4,4'-trichlorobiphenyl co-treated with 2,5,2',5'-tetrachlorobiphenyl co-treated with 2,4,5,2',5'-pentachlorobiphenyl co-treated with 2,2',3',4,4',5-hexachlorobiphenyl co-treated with 2,4,5,2',4',5'-hexachlorobiphenyl co-treated with PCB 180] results in decreased expression of ARL16 mRNA (PMID 25510870)
- [2,4,4'-trichlorobiphenyl co-treated with 2,5,2',5'-tetrachlorobiphenyl co-treated with 2,4,5,2',5'-pentachlorobiphenyl co-treated with 2,2',3',4,4',5-hexachlorobiphenyl co-treated with 2,4,5,2',4',5'-hexachlorobiphenyl co-treated with PCB 180] results in increased expression of ARSJ mRNA (PMID 25510870)
- [2,4,4'-trichlorobiphenyl co-treated with 2,5,2',5'-tetrachlorobiphenyl co-treated with 2,4,5,2',5'-pentachlorobiphenyl co-treated with 2,2',3',4,4',5-hexachlorobiphenyl co-treated with 2,4,5,2',4',5'-hexachlorobiphenyl co-treated with PCB 180] results in decreased expression of ART4 mRNA (PMID 25510870)
- [2,4,4'-trichlorobiphenyl co-treated with 2,5,2',5'-tetrachlorobiphenyl co-treated with 2,4,5,2',5'-pentachlorobiphenyl co-treated with 2,2',3',4,4',5-hexachlorobiphenyl co-treated with 2,4,5,2',4',5'-hexachlorobiphenyl co-treated with PCB 180] results in decreased expression of ARVCF mRNA (PMID 25510870)
- [2,4,4'-trichlorobiphenyl co-treated with 2,5,2',5'-tetrachlorobiphenyl co-treated with 2,4,5,2',5'-pentachlorobiphenyl co-treated with 2,2',3',4,4',5-hexachlorobiphenyl co-treated with 2,4,5,2',4',5'-hexachlorobiphenyl co-treated with PCB 180] results in decreased expression of ASB16 mRNA (PMID 25510870)
- [2,4,4'-trichlorobiphenyl co-treated with 2,5,2',5'-tetrachlorobiphenyl co-treated with 2,4,5,2',5'-pentachlorobiphenyl co-treated with 2,2',3',4,4',5-hexachlorobiphenyl co-treated with 2,4,5,2',4',5'-hexachlorobiphenyl co-treated with PCB 180] results in increased expression of ASF1B mRNA (PMID 25510870)
- [2,4,4'-trichlorobiphenyl co-treated with 2,5,2',5'-tetrachlorobiphenyl co-treated with 2,4,5,2',5'-pentachlorobiphenyl co-treated with 2,2',3',4,4',5-hexachlorobiphenyl co-treated with 2,4,5,2',4',5'-hexachlorobiphenyl co-treated with PCB 180] results in decreased expression of ASIC2 mRNA (PMID 25510870)
- [2,4,4'-trichlorobiphenyl co-treated with 2,5,2',5'-tetrachlorobiphenyl co-treated with 2,4,5,2',5'-pentachlorobiphenyl co-treated with 2,2',3',4,4',5-hexachlorobiphenyl co-treated with 2,4,5,2',4',5'-hexachlorobiphenyl co-treated with PCB 180] results in decreased expression of ASIC4 mRNA (PMID 25510870)
- [2,4,4'-trichlorobiphenyl co-treated with 2,5,2',5'-tetrachlorobiphenyl co-treated with 2,4,5,2',5'-pentachlorobiphenyl co-treated with 2,2',3',4,4',5-hexachlorobiphenyl co-treated with 2,4,5,2',4',5'-hexachlorobiphenyl co-treated with PCB 180] results in decreased expression of ASPA mRNA (PMID 25510870)
- [2,4,4'-trichlorobiphenyl co-treated with 2,5,2',5'-tetrachlorobiphenyl co-treated with 2,4,5,2',5'-pentachlorobiphenyl co-treated with 2,2',3',4,4',5-hexachlorobiphenyl co-treated with 2,4,5,2',4',5'-hexachlorobiphenyl co-treated with PCB 180] results in decreased expression of ASPH mRNA (PMID 25510870)
- [2,4,4'-trichlorobiphenyl co-treated with 2,5,2',5'-tetrachlorobiphenyl co-treated with 2,4,5,2',5'-pentachlorobiphenyl co-treated with 2,2',3',4,4',5-hexachlorobiphenyl co-treated with 2,4,5,2',4',5'-hexachlorobiphenyl co-treated with PCB 180] results in increased expression of ASPM mRNA (PMID 25510870)
- [2,4,4'-trichlorobiphenyl co-treated with 2,5,2',5'-tetrachlorobiphenyl co-treated with 2,4,5,2',5'-pentachlorobiphenyl co-treated with 2,2',3',4,4',5-hexachlorobiphenyl co-treated with 2,4,5,2',4',5'-hexachlorobiphenyl co-treated with PCB 180] results in increased expression of ASXL3 mRNA (PMID 25510870)
- [2,4,4'-trichlorobiphenyl co-treated with 2,5,2',5'-tetrachlorobiphenyl co-treated with 2,4,5,2',5'-pentachlorobiphenyl co-treated with 2,2',3',4,4',5-hexachlorobiphenyl co-treated with 2,4,5,2',4',5'-hexachlorobiphenyl co-treated with PCB 180] results in increased expression of ATAD2B mRNA (PMID 25510870)
- [2,4,4'-trichlorobiphenyl co-treated with 2,5,2',5'-tetrachlorobiphenyl co-treated with 2,4,5,2',5'-pentachlorobiphenyl co-treated with 2,2',3',4,4',5-hexachlorobiphenyl co-treated with 2,4,5,2',4',5'-hexachlorobiphenyl co-treated with PCB 180] results in increased expression of ATAD5 mRNA (PMID 25510870)
- [2,4,4'-trichlorobiphenyl co-treated with 2,5,2',5'-tetrachlorobiphenyl co-treated with 2,4,5,2',5'-pentachlorobiphenyl co-treated with 2,2',3',4,4',5-hexachlorobiphenyl co-treated with 2,4,5,2',4',5'-hexachlorobiphenyl co-treated with PCB 180] results in increased expression of ATM mRNA (PMID 25510870)
- [2,4,4'-trichlorobiphenyl co-treated with 2,5,2',5'-tetrachlorobiphenyl co-treated with 2,4,5,2',5'-pentachlorobiphenyl co-treated with 2,2',3',4,4',5-hexachlorobiphenyl co-treated with 2,4,5,2',4',5'-hexachlorobiphenyl co-treated with PCB 180] results in increased expression of ATM protein (PMID 25510870)
- [2,4,4'-trichlorobiphenyl co-treated with 2,5,2',5'-tetrachlorobiphenyl co-treated with 2,4,5,2',5'-pentachlorobiphenyl co-treated with 2,2',3',4,4',5-hexachlorobiphenyl co-treated with 2,4,5,2',4',5'-hexachlorobiphenyl co-treated with PCB 180] results in increased expression of ATOH1 mRNA (PMID 25510870)
- 2,4,5,2',4',5'-hexachlorobiphenyl affects the reaction [NR1I2 protein affects the expression of ATP1B1 mRNA] (PMID 32352317)
- [2,4,4'-trichlorobiphenyl co-treated with 2,5,2',5'-tetrachlorobiphenyl co-treated with 2,4,5,2',5'-pentachlorobiphenyl co-treated with 2,2',3',4,4',5-hexachlorobiphenyl co-treated with 2,4,5,2',4',5'-hexachlorobiphenyl co-treated with PCB 180] results in decreased expression of ATP2B2 mRNA (PMID 25510870)
- [2,4,4'-trichlorobiphenyl co-treated with 2,5,2',5'-tetrachlorobiphenyl co-treated with 2,4,5,2',5'-pentachlorobiphenyl co-treated with 2,2',3',4,4',5-hexachlorobiphenyl co-treated with 2,4,5,2',4',5'-hexachlorobiphenyl co-treated with PCB 180] results in decreased expression of ATP2B3 mRNA (PMID 25510870)
- [2,4,4'-trichlorobiphenyl co-treated with 2,5,2',5'-tetrachlorobiphenyl co-treated with 2,4,5,2',5'-pentachlorobiphenyl co-treated with 2,2',3',4,4',5-hexachlorobiphenyl co-treated with 2,4,5,2',4',5'-hexachlorobiphenyl co-treated with PCB 180] results in decreased expression of ATP2B4 mRNA (PMID 25510870)
- [2,4,4'-trichlorobiphenyl co-treated with 2,5,2',5'-tetrachlorobiphenyl co-treated with 2,4,5,2',5'-pentachlorobiphenyl co-treated with 2,2',3',4,4',5-hexachlorobiphenyl co-treated with 2,4,5,2',4',5'-hexachlorobiphenyl co-treated with PCB 180] results in decreased expression of ATP5F1E mRNA (PMID 25510870)
- [2,4,4'-trichlorobiphenyl co-treated with 2,5,2',5'-tetrachlorobiphenyl co-treated with 2,4,5,2',5'-pentachlorobiphenyl co-treated with 2,2',3',4,4',5-hexachlorobiphenyl co-treated with 2,4,5,2',4',5'-hexachlorobiphenyl co-treated with PCB 180] results in decreased expression of ATP5MC1 mRNA (PMID 25510870)
- [2,4,4'-trichlorobiphenyl co-treated with 2,5,2',5'-tetrachlorobiphenyl co-treated with 2,4,5,2',5'-pentachlorobiphenyl co-treated with 2,2',3',4,4',5-hexachlorobiphenyl co-treated with 2,4,5,2',4',5'-hexachlorobiphenyl co-treated with PCB 180] results in decreased expression of ATP5MF mRNA (PMID 25510870)
- [2,4,4'-trichlorobiphenyl co-treated with 2,5,2',5'-tetrachlorobiphenyl co-treated with 2,4,5,2',5'-pentachlorobiphenyl co-treated with 2,2',3',4,4',5-hexachlorobiphenyl co-treated with 2,4,5,2',4',5'-hexachlorobiphenyl co-treated with PCB 180] results in decreased expression of ATP5MG mRNA (PMID 25510870)
- [2,4,4'-trichlorobiphenyl co-treated with 2,5,2',5'-tetrachlorobiphenyl co-treated with 2,4,5,2',5'-pentachlorobiphenyl co-treated with 2,2',3',4,4',5-hexachlorobiphenyl co-treated with 2,4,5,2',4',5'-hexachlorobiphenyl co-treated with PCB 180] results in decreased expression of ATP5MK mRNA (PMID 25510870)
- [2,4,4'-trichlorobiphenyl co-treated with 2,5,2',5'-tetrachlorobiphenyl co-treated with 2,4,5,2',5'-pentachlorobiphenyl co-treated with 2,2',3',4,4',5-hexachlorobiphenyl co-treated with 2,4,5,2',4',5'-hexachlorobiphenyl co-treated with PCB 180] results in decreased expression of ATP6AP1L mRNA (PMID 25510870)
- [2,4,4'-trichlorobiphenyl co-treated with 2,5,2',5'-tetrachlorobiphenyl co-treated with 2,4,5,2',5'-pentachlorobiphenyl co-treated with 2,2',3',4,4',5-hexachlorobiphenyl co-treated with 2,4,5,2',4',5'-hexachlorobiphenyl co-treated with PCB 180] results in decreased expression of ATP6V1G3 mRNA (PMID 25510870)
- [2,4,4'-trichlorobiphenyl co-treated with 2,5,2',5'-tetrachlorobiphenyl co-treated with 2,4,5,2',5'-pentachlorobiphenyl co-treated with 2,2',3',4,4',5-hexachlorobiphenyl co-treated with 2,4,5,2',4',5'-hexachlorobiphenyl co-treated with PCB 180] results in increased expression of ATR mRNA (PMID 25510870)
- [2,4,4'-trichlorobiphenyl co-treated with 2,5,2',5'-tetrachlorobiphenyl co-treated with 2,4,5,2',5'-pentachlorobiphenyl co-treated with 2,2',3',4,4',5-hexachlorobiphenyl co-treated with 2,4,5,2',4',5'-hexachlorobiphenyl co-treated with PCB 180] results in increased expression of ATXN7L2 mRNA (PMID 25510870)
- [2,4,4'-trichlorobiphenyl co-treated with 2,5,2',5'-tetrachlorobiphenyl co-treated with 2,4,5,2',5'-pentachlorobiphenyl co-treated with 2,2',3',4,4',5-hexachlorobiphenyl co-treated with 2,4,5,2',4',5'-hexachlorobiphenyl co-treated with PCB 180] results in decreased expression of AUH mRNA (PMID 25510870)
- [2,4,4'-trichlorobiphenyl co-treated with 2,5,2',5'-tetrachlorobiphenyl co-treated with 2,4,5,2',5'-pentachlorobiphenyl co-treated with 2,2',3',4,4',5-hexachlorobiphenyl co-treated with 2,4,5,2',4',5'-hexachlorobiphenyl co-treated with PCB 180] results in increased expression of AURKA mRNA (PMID 25510870)
- [2,4,4'-trichlorobiphenyl co-treated with 2,5,2',5'-tetrachlorobiphenyl co-treated with 2,4,5,2',5'-pentachlorobiphenyl co-treated with 2,2',3',4,4',5-hexachlorobiphenyl co-treated with 2,4,5,2',4',5'-hexachlorobiphenyl co-treated with PCB 180] results in increased expression of AURKB mRNA (PMID 25510870)
- [2,4,4'-trichlorobiphenyl co-treated with 2,5,2',5'-tetrachlorobiphenyl co-treated with 2,4,5,2',5'-pentachlorobiphenyl co-treated with 2,2',3',4,4',5-hexachlorobiphenyl co-treated with 2,4,5,2',4',5'-hexachlorobiphenyl co-treated with PCB 180] results in decreased expression of AVPI1 mRNA (PMID 25510870)
- [2,4,4'-trichlorobiphenyl co-treated with 2,5,2',5'-tetrachlorobiphenyl co-treated with 2,4,5,2',5'-pentachlorobiphenyl co-treated with 2,2',3',4,4',5-hexachlorobiphenyl co-treated with 2,4,5,2',4',5'-hexachlorobiphenyl co-treated with PCB 180] results in decreased expression of AZGP1 mRNA (PMID 25510870)
- [2,4,4'-trichlorobiphenyl co-treated with 2,5,2',5'-tetrachlorobiphenyl co-treated with 2,4,5,2',5'-pentachlorobiphenyl co-treated with 2,2',3',4,4',5-hexachlorobiphenyl co-treated with 2,4,5,2',4',5'-hexachlorobiphenyl co-treated with PCB 180] results in decreased expression of B3GAT1 mRNA (PMID 25510870)
- [2,4,4'-trichlorobiphenyl co-treated with 2,5,2',5'-tetrachlorobiphenyl co-treated with 2,4,5,2',5'-pentachlorobiphenyl co-treated with 2,2',3',4,4',5-hexachlorobiphenyl co-treated with 2,4,5,2',4',5'-hexachlorobiphenyl co-treated with PCB 180] results in decreased expression of B3GAT2 mRNA (PMID 25510870)
- [2,4,4'-trichlorobiphenyl co-treated with 2,5,2',5'-tetrachlorobiphenyl co-treated with 2,4,5,2',5'-pentachlorobiphenyl co-treated with 2,2',3',4,4',5-hexachlorobiphenyl co-treated with 2,4,5,2',4',5'-hexachlorobiphenyl co-treated with PCB 180] results in increased expression of B4GALNT4 mRNA (PMID 25510870)
- 2,4,5,2',4',5'-hexachlorobiphenyl affects the reaction [Tretinoin affects the expression of B4GALT5 mRNA] (PMID 34627992)
- [2,4,4'-trichlorobiphenyl co-treated with 2,5,2',5'-tetrachlorobiphenyl co-treated with 2,4,5,2',5'-pentachlorobiphenyl co-treated with 2,2',3',4,4',5-hexachlorobiphenyl co-treated with 2,4,5,2',4',5'-hexachlorobiphenyl co-treated with PCB 180] results in increased expression of BABAM2 mRNA (PMID 25510870)
- [2,4,4'-trichlorobiphenyl co-treated with 2,5,2',5'-tetrachlorobiphenyl co-treated with 2,4,5,2',5'-pentachlorobiphenyl co-treated with 2,2',3',4,4',5-hexachlorobiphenyl co-treated with 2,4,5,2',4',5'-hexachlorobiphenyl co-treated with PCB 180] results in increased expression of BARD1 mRNA (PMID 25510870)
- [2,4,4'-trichlorobiphenyl co-treated with 2,5,2',5'-tetrachlorobiphenyl co-treated with 2,4,5,2',5'-pentachlorobiphenyl co-treated with 2,2',3',4,4',5-hexachlorobiphenyl co-treated with 2,4,5,2',4',5'-hexachlorobiphenyl co-treated with PCB 180] results in increased expression of BARHL1 mRNA (PMID 25510870)
- [2,4,4'-trichlorobiphenyl co-treated with 2,5,2',5'-tetrachlorobiphenyl co-treated with 2,4,5,2',5'-pentachlorobiphenyl co-treated with 2,2',3',4,4',5-hexachlorobiphenyl co-treated with 2,4,5,2',4',5'-hexachlorobiphenyl co-treated with PCB 180] results in decreased expression of BARX2 mRNA (PMID 25510870)
- [2,4,4'-trichlorobiphenyl co-treated with 2,5,2',5'-tetrachlorobiphenyl co-treated with 2,4,5,2',5'-pentachlorobiphenyl co-treated with 2,2',3',4,4',5-hexachlorobiphenyl co-treated with 2,4,5,2',4',5'-hexachlorobiphenyl co-treated with PCB 180] results in increased expression of BAZ1A mRNA (PMID 25510870)
- [2,4,4'-trichlorobiphenyl co-treated with 2,5,2',5'-tetrachlorobiphenyl co-treated with 2,4,5,2',5'-pentachlorobiphenyl co-treated with 2,2',3',4,4',5-hexachlorobiphenyl co-treated with 2,4,5,2',4',5'-hexachlorobiphenyl co-treated with PCB 180] results in increased expression of BAZ2B mRNA (PMID 25510870)
- [2,4,4'-trichlorobiphenyl co-treated with 2,5,2',5'-tetrachlorobiphenyl co-treated with 2,4,5,2',5'-pentachlorobiphenyl co-treated with 2,2',3',4,4',5-hexachlorobiphenyl co-treated with 2,4,5,2',4',5'-hexachlorobiphenyl co-treated with PCB 180] results in increased expression of BBX mRNA (PMID 25510870)
- [2,4,5,2',5'-pentachlorobiphenyl co-treated with 2,4,5,2',4',5'-hexachlorobiphenyl co-treated with PCB 180] results in decreased expression of BCL2 protein (PMID 21291966)
- 2,4,5,2',4',5'-hexachlorobiphenyl promotes the reaction [Tetrachlorodibenzodioxin results in increased expression of BCL2L11 mRNA] (PMID 21851831)
- [2,4,4'-trichlorobiphenyl co-treated with 2,5,2',5'-tetrachlorobiphenyl co-treated with 2,4,5,2',5'-pentachlorobiphenyl co-treated with 2,2',3',4,4',5-hexachlorobiphenyl co-treated with 2,4,5,2',4',5'-hexachlorobiphenyl co-treated with PCB 180] results in decreased expression of BCL2L14 mRNA (PMID 25510870)
- [2,4,4'-trichlorobiphenyl co-treated with 2,5,2',5'-tetrachlorobiphenyl co-treated with 2,4,5,2',5'-pentachlorobiphenyl co-treated with 2,2',3',4,4',5-hexachlorobiphenyl co-treated with 2,4,5,2',4',5'-hexachlorobiphenyl co-treated with PCB 180] results in decreased expression of BEND4 mRNA (PMID 25510870)
- [2,4,4'-trichlorobiphenyl co-treated with 2,5,2',5'-tetrachlorobiphenyl co-treated with 2,4,5,2',5'-pentachlorobiphenyl co-treated with 2,2',3',4,4',5-hexachlorobiphenyl co-treated with 2,4,5,2',4',5'-hexachlorobiphenyl co-treated with PCB 180] results in increased expression of BEND7 mRNA (PMID 25510870)
- [2,4,4'-trichlorobiphenyl co-treated with 2,5,2',5'-tetrachlorobiphenyl co-treated with 2,4,5,2',5'-pentachlorobiphenyl co-treated with 2,2',3',4,4',5-hexachlorobiphenyl co-treated with 2,4,5,2',4',5'-hexachlorobiphenyl co-treated with PCB 180] results in increased expression of BIRC3 mRNA (PMID 25510870)
- [2,4,4'-trichlorobiphenyl co-treated with 2,5,2',5'-tetrachlorobiphenyl co-treated with 2,4,5,2',5'-pentachlorobiphenyl co-treated with 2,2',3',4,4',5-hexachlorobiphenyl co-treated with 2,4,5,2',4',5'-hexachlorobiphenyl co-treated with PCB 180] results in increased expression of BIRC5 mRNA (PMID 25510870)
- [2,4,4'-trichlorobiphenyl co-treated with 2,5,2',5'-tetrachlorobiphenyl co-treated with 2,4,5,2',5'-pentachlorobiphenyl co-treated with 2,2',3',4,4',5-hexachlorobiphenyl co-treated with 2,4,5,2',4',5'-hexachlorobiphenyl co-treated with PCB 180] results in decreased expression of BLTP3A mRNA (PMID 25510870)
